spe-7 (WB:WBGene00004961)
GO-CAM causal activity model. Organism: Caenorhabditis elegans.

Annotated activities:
- WBGene00004961 acts causally upstream of or within spermatogenesis [PMID 6500256]